MNXR163403: (E)-2-methylbutanal oxime monooxygenase

Reaction: 2-hydroxy-2-methylpropanenitrile (MNXM2066) + [Oxidized NADPH---hemoprotein reductase] (MNXM729103) + H2O (WATER) = [Reduced NADPH---hemoprotein reductase] (MNXM728239) + O2 (MNXM735438) + 2-methylpropanenitrile (MNXM8069)
Not balanced or not checked.
Compounds:
- 2-hydroxy-2-methylpropanenitrile (MNXM2066; chebi:15348), C4H7NO, charge 0, SMILES CC(C)(O)C#N
- [Oxidized NADPH---hemoprotein reductase] (MNXM729103; keggC:C03161)
- H2O (WATER; mnx:WATER), H2O, charge 0, SMILES [H]O[H]
- [Reduced NADPH---hemoprotein reductase] (MNXM728239; keggC:C03024)
- O2 (MNXM735438; chebi:15379), O2, charge 0, SMILES O=O
- 2-methylpropanenitrile (MNXM8069; chebi:28638), C4H7N, charge 0, SMILES CC(C)C#N
EC numbers: 1.14.14.41 ((E)-2-methylbutanal oxime monooxygenase)

The same reaction in each source database:
- KEGG R11642: Isobutyronitrile + [Reduced NADPH---hemoprotein reductase] + Oxygen <=> Acetone cyanohydrin + [Oxidized NADPH---hemoprotein reductase] + H2O
